# HAP3 regulon

Organism: Saccharomyces cerevisiae S288c
Source: YEASTRACT+
Targets: 384 genes: 257 with DNA binding evidence, 143 with expression evidence, 16 with both
Sign: positive means that the factor raises the gene's expression

lacZ - wt vs mutant promoter sequence (direct evidence; Lodi 1999, PMID 10628845). Strain S288c. Condition: 0,1% glucose 2% lactate. Genes positively regulated (1):
DLD1

lacZ - wt vs mutant promoter sequence (direct evidence; Oechsner 1992, PMID 1316998). Strain S288c. Condition: 2% lactate. Genes positively regulated (1):
CYT1

Chip-on-chip (direct evidence; Harbison 2004, PMID 15343339). Strain S288c. Genes bound (30):
FEN2, GLT1, UGA3, RAD28, MIX14, VPS74, FRQ1, GRX4, TMT1, ECM32, PES4, GCN1, COX4, QCR10, COX6, SFH5, MIR1, BNA2, YJR079W, EAF6, STB6, ISA1, CCC1, NDI1, YML119W,
KAR5, ROY1, IDP3, TYW1, ATP3

Chip-on-chip (direct evidence; Workman 2006, PMID 16709784). Strain S288c. Genes bound (8):
GRX4, COX4, QCR10, COX6, ISA1, CCC1, TYW1, YHR050W-A

In vivo UV-photofootprinting (direct evidence; Morohashi 2008, PMID 18239271). Strain S288c. Condition: SC medium; mid-log phase. Genes bound (1):
CYC1

lacZ - wt vs mutant promoter sequence (direct evidence; Dorsman 1990, PMID 2167771). Strain S288c. Condition: YPR (raffinose). Genes positively regulated (1):
QCR2

EMSA (direct evidence; Olesen 1987, PMID 2826015). Strain S288c. Genes bound (1):
CYC1

lacZ - wt vs mutant promoter sequence (direct evidence; Keng 1987, PMID 3321068). Strain S288c. Genes bound (1):
HEM1

lacZ - wt vs mutant promoter sequence (direct evidence; Betina 1995, PMID 7758459). Strain S288c. Condition: 2% raffinose. Genes positively regulated (1):
PET9

lacZ - wt vs mutant promoter sequence (direct evidence; Rosenkrantz 1994, PMID 7984086). Strain S288c. Genes bound (1):
CIT1

lacZ - wt vs mutant promoter sequence (direct evidence; Dang 1996, PMID 8951815). Strain S288c. Condition: Minimal galactose medium. Genes positively regulated (1):
ASN2

lacZ - wt vs mutant promoter sequence (direct evidence; Watt 1997, PMID 9037103). Strain S288c. Condition: YPD medium; mid-log phase. Genes positively regulated (1):
UBI4

lacZ - wt vs mutant promoter sequence (direct evidence; Flattery-O'Brien 1997, PMID 9044264). Strain S288c. Condition: YEPL (lactate) early exponential. Genes positively regulated (1):
SOD2

lacZ - wt vs mutant promoter sequence (direct evidence; Pinkham 1997, PMID 9108135). Strain S288c. Condition: 2% lactate. Genes positively regulated (1):
SOD2

Chip-on-chip (direct evidence; Lee 2002, PMID 12399584). Strain S288c. Condition: YPD medium; mid-log phase. Genes bound (151):
POP7, PEX32, YBP1, ATG12, ALG7, GPX2, RIF1, YCL065W, FEN2, ADH7, INH1, GLT1, ATG9, COX9, IDP1, RAD28, MIX14, YDR042C, SWI5, PLP1, MRX10, SRP101, ATP5, BFR2, VPS74,
FRQ1, ARH1, ATP17, PRP3, VPS3, SPS2, QCR7, YDR543C, YDR544C, YRF1-1, YEL025C, RIP1, ISD11, UBC6, GRX4, TMT1, ROG3, PES4, DSD1, YGL193C, COX13, COX4, YGL159W, PCL10, ITC1,
KXD1, ERG26, QCR9, HGH1, YHB1, OSH7, QCR10, DOG1, SMF2, COX6, EGD2, MDM31, CFD1, LAA1, RPA34, IDS2, SFH5, YJL022W, MIR1, BNA2, YJR079W, EAF6, AIM25, ATP2, FRE2,
DHR2, LHS1, NFU1, ATP7, PUT3, RIX7, TPO1, ISA1, HSP104, COX12, UPS2, YLR169W, YLR171W, MSC3, CCC1, FAR10, YLR294C, ATP14, YLR296W, COX8, YLR463C, YRF1-5, NDI1, YML119W, RPM2,
YML089C, UFO1, YAP1, AEP1, DLT1, REC114, RPL36A, DML1, COX7, ROY1, YRF1-6, YNL338W, YNL337W, COX5A, PYP1, IDP3, SWM2, ESF2, WSC3, SPO21, YOL024W, YNG1, CYT1, YOR111W, SLP1,
CDC31, YOR268C, PAC1, ATP15, MDL2, RKM1, TYW1, VTC3, CTF19, ATP20, RPC82, QCR2, SGE1, YAR053W, ATP1, COR1, YBL044W, ECM15, GRX7, OLA1, CHS2, ATP3, NUP82, BNA3, SNR190,
YNCG0042C

ChIP-exo (direct evidence; Rossi 2021, PMID 33692541). Strain BY4741. Condition: YPD medium, 25.C. Genes bound (126):
TEF2, RPS6B, PYC2, FYV5, MIC10, PRD1, SSB1, HEM3, RTN2, INH1, GLT1, UGA3, COX9, IDP1, ATP16, GAL3, SNQ2, ENA2, BCS1, ARH1, ATP17, EFT2, AGE1, API2, QCR7,
APA2, YEL025C, RIP1, GCN4, YEL008W, ARB1, PHM8, RPS8B, GRX4, TMT1, GAT1, QCR6, PHO4, RPL28, PUS2, PYC1, PMA1, QCR9, HIP1, TDH3, YAP1802, MPC3, RPL8A, QCR10, COX6,
ENO2, CTR2, RPS4B, GSM1, MEF2, TDH2, MIR1, DMO1, ATP2, SDH1, AVT3, SDH3, SRX1, MDH1, FBA1, TPO1, ISA1, SSA2, RPL15A, PDC1, CCW12, YLR156W, YLR159W, UPS2, APS1,
MSC3, CCC1, ACO1, ILV5, COX8, VPS33, NDI1, RPM2, ATP18, RPL9B, SUN4, HPF1, ZEO1, ADH1, AVO1, ATP19, PDR5, TUF1, DFR1, GDH1, YOR376W, PBI1, ATP15, RKM1, TYW1,
SKS1, RMI1, MRX21, YPR064W, ROX1, TEF1, ASN1, RPC82, QCR2, SSA1, EFB1, RPS8A, YBL044W, ECM13, FUI1, PET9, RPL4A, ATP3, YBR219C, LYS20, YDR524C-B, YHR050W-A, YLR156C-A, YLR159C-A, YDR524W-C,
MRA1

lacZ - wt vs TF mutant (indirect evidence; Kennedy 1999, PMID 10209263). Strain BWG1-7a. Condition: SC medium+galactose; aerobic growth conditions. Genes positively regulated (1):
ERG9

 (Blom 2000, PMID 10788368). Strain S288c. Genes regulated, sign not stated (1):
QCR7

lacZ - wt vs TF mutant (indirect evidence; Ramil 2000, PMID 10972830). Strain S288c. Condition: Minimal medium with 0,1% glucose 2% ethanol 2% lactate. Genes positively regulated (2):
CYC1, CYB2

Northern blot - wt vs TF mutant (indirect evidence; Grauslund 2000, PMID 11142398). Strain S288c. Genes regulated, sign not stated (1):
GUT2

Northern blot - wt vs TF mutant (indirect evidence; Lodi 2002, PMID 11810259). Strain S288c. Condition: 2% lactate. Genes positively regulated (1):
JEN1

lacZ - wt vs TF mutant (indirect evidence; Riego 2002, PMID 12054566). Strain S288c. Condition: Minimal medium; mid-log phase. Genes positively regulated (1):
GDH1

RT-PCR - wt vs TF mutant (indirect evidence; Wong 2003, PMID 12614847). Strain S288c. Condition: Exponential-phase cells cultivated in SC medium. Genes positively regulated (1):
TSA2

lacZ - wt vs TF mutant (indirect evidence; Trawick 1992, PMID 1314953). Strain S288c. Condition: SD medium. Genes positively regulated (1):
COX6

lacZ - wt vs TF mutant (indirect evidence; Keng 1992, PMID 1508149). Strain S288c. Condition: YPD medium; mid-log phase. Genes positively regulated (2):
HEM3, HEM1

lacZ - wt vs TF mutant (indirect evidence; Avendaño 2005, PMID 15948967). Strain JP40. Condition: b-Gal activity was determined in extracts obtained from yeast cells harvested during exponential growth on 2% ethanol as carbon source and ammonium sulphate as the nitrogen source. Genes positively regulated (1):
GDH3

Northern blot - wt vs TF mutant (indirect evidence; Pastor 2009, PMID 19720830). Strain S288c. Condition: Osmotic stress; Exponential phase cells cultivated in YPD growth medium supplemented with 0.4 M NaCl. Genes positively regulated (3):
COX6, SDH2, CIT1

Luciferase - wt vs mutant promoter sequence (indirect evidence; Ihrig 2010, PMID 20008079). Strain S288c. Condition: 50mM FeCl3. Genes positively regulated (1):
CYC1

lacZ - wt vs TF mutant (indirect evidence; Repetto 1990, PMID 2115121). Strain S288c. Condition: YPGal medium; mid-log phase. Genes positively regulated (1):
KGD2

GFP - wt vs TF mutant (indirect evidence; Low 2014, PMID 24722431). Strain S288c. Condition: ER stress. Genes positively regulated (3):
ERV29, ORM2, YIP3

lacZ - wt vs TF mutant (indirect evidence; Repetto 1989, PMID 2503710). Strain D273-10B/A1. Condition: WOGal medium (2% galactose, 0.67% Difco yeast nitrogen base without amino acids). Genes positively regulated (1):
KGD1

 (Trawick 1989, PMID 2540169). Strain S288c. Genes regulated, sign not stated (1):
COX6

 (Forsburg 1989, PMID 2557058). Strain S288c. Genes regulated, sign not stated (1):
COX4

GFP - wt vs TF mutant (indirect evidence; Gutin 2015, PMID 26446933). Strain S288c. Condition: diauxic shift. Genes positively regulated (1):
HSP12

 (Trueblood 1988, PMID 2847035). Strain S288c. Genes regulated, sign not stated (1):
COX5A

 (Crawford 1995, PMID 7896850). Strain S288c. Genes regulated, sign not stated (1):
YHB1

lacZ - wt vs TF mutant (indirect evidence; Dang 1994, PMID 7900416). Strain BWG1-7a. Condition: YPD. Genes positively regulated (3):
PTP1, SDH1, RPM2

lacZ - wt vs TF mutant (indirect evidence; Daignan-Fornier 1994, PMID 8195189). Strain BWG1-7a. Condition: Minimal medium with galactose. Genes positively regulated (3):
CYC1, SDH1, SDH3

lacZ - wt vs TF mutant (indirect evidence; Dang 1996, PMID 8606156). Strain S288c. Condition: Minimal medium; mid-log phase. Genes positively regulated (1):
GDH1

lacZ - wt vs TF mutant (indirect evidence; Dang 1996, PMID 8951815). Strain S288c. Condition: Minimal medium; mid-log phase. Genes positively regulated (1):
ASN1

Microarray analysis - WT vs TF Deletion (indirect evidence; Reimand 2010, PMID 20385592). Strain BY4741; S288C; R1158. Condition: Standard YPD conditions Dataset ewxtracted from The Longhorn Array Database (LAD). Transcription factor gene deletion. Genes negatively regulated (59):
YAL065C, PHO5, YBR284W, AGP1, LEU2, RBP95, MATALPHA2, YCR041W, TSR1, SCC2, MTH1, PHM6, YDR442W, AGE1, SIT1, YEF1, VTC1, RAD51, HSP12, YGL214W, IME4, PAN2, YGR139W, QCR9, SOL4,
COX23, SPL2, PHO12, YIL102C, IST3, EGH1, IRC24, MBB1, MDV1, RRN7, YJR020W, BNA2, YJR154W, SEG2, FRE6, TEN1, YLR232W, YLR297W, RCH1, FET3, NDE1, YMR194C-A, NBA1, VAM10, UBC11,
ALD4, RAD53, CTF19, YAR069C, SCS22, YJL086C, ALY2, NET1, YFL013W-A

Microarray analysis - WT vs TF Deletion (indirect evidence; Reimand 2010, PMID 20385592). Strain BY4741; S288C; R1158. Condition: Standard YPD conditions Dataset ewxtracted from The Longhorn Array Database (LAD). Transcription factor gene deletion. Genes positively regulated (62):
GPX2, HIS7, PTP1, MNN10, DIT2, GMC1, RAD23, GLN3, PUP3, YFL068W, YGR122C-A, GTR2, SKI6, DIE2, FOL2, ARG4, YCK1, YHR145C, OYE2, YIL067C, GVP36, BAT2, SRY1, OAC1, AAT1,
MET14, SED5, ADE16, ARP6, ALT1, ICT1, YLR269C, REH1, SOK2, ERG8, UBP8, ABZ2, PUS4, PCL1, PDR17, CSL4, YNL165W, INN1, COG5, YNR065C, YOL150C, RRP6, CKB2, WHI2, CDC21,
SER1, TRE2, YOR342C, YPL245W, CBP3, TIM50, KTR6, MNN9, SWI1, RBG1, EFB1, PIN4

Systematic name: YBL021C
Product: Hap3p
